RHEA:44608: 2-polyprenyl-6-hydroxyphenol methylase

Enzyme classification: EC 2.1.1.222, 2-polyprenyl-6-hydroxyphenol methylase
Equation: 3-(all-trans-nonaprenyl)benzene-1,2-diol + S-adenosyl-L-methionine = 2-methoxy-6-(all-trans-nonaprenyl)phenol + S-adenosyl-L-homocysteine + H(+)
Left side:
- 3-(all-trans-nonaprenyl)benzene-1,2-diol: CHEBI:84517; formula C51H78O2, charge 0; SMILES CC(C)=CCC/C(C)=C/CC/C(C)=C/CC/C(C)=C/CC/C(C)=C/CC/C(C)=C/CC/C(C)=C/CC/C(C)=C/CC/C(C)=C/Cc1cccc(O)c1O
- S-adenosyl-L-methionine [S-adenosyl-L-methionine zwitterion]: CHEBI:59789; formula C15H23N6O5S, charge 1; SMILES C[S+](CC[C@H]([NH3+])C(=O)[O-])C[C@H]1O[C@@H](n2cnc3c(N)ncnc32)[C@H](O)[C@@H]1O
Right side:
- 2-methoxy-6-(all-trans-nonaprenyl)phenol: CHEBI:84522; formula C52H80O2, charge 0; SMILES COc1cccc(C/C=C(\C)CC/C=C(\C)CC/C=C(\C)CC/C=C(\C)CC/C=C(\C)CC/C=C(\C)CC/C=C(\C)CC/C=C(\C)CCC=C(C)C)c1O
- S-adenosyl-L-homocysteine [S-adenosyl-L-homocysteine zwitterion]: CHEBI:57856; formula C14H20N6O5S, charge 0; SMILES Nc1ncnc2c1ncn2[C@@H]1O[C@H](CSCC[C@H]([NH3+])C(=O)[O-])[C@@H](O)[C@H]1O
- H(+) [hydron]: CHEBI:15378; formula H, charge 1; SMILES [H+]
Reaction SMILES (left to right): CC(C)=CCC/C(C)=C/CC/C(C)=C/CC/C(C)=C/CC/C(C)=C/CC/C(C)=C/CC/C(C)=C/CC/C(C)=C/CC/C(C)=C/CC1=CC=CC(O)=C1O.C[S+](CC[C@H]([NH3+])C(=O)[O-])C[C@H]1O[C@@H](N2C=NC3=C2N=CN=C3N)[C@H](O)[C@@H]1O>>COC1=C(O)C(C/C=C(\C)CC/C=C(\C)CC/C=C(\C)CC/C=C(\C)CC/C=C(\C)CC/C=C(\C)CC/C=C(\C)CC/C=C(\C)CCC=C(C)C)=CC=C1.NC1=NC=NC2=C1N=CN2[C@@H]1O[C@H](CSCC[C@H]([NH3+])C(=O)[O-])[C@@H](O)[C@H]1O.[H+]
Status: approved, chemically balanced.
Gene Ontology function: GO:0102208 2-polyprenyl-6-hydroxyphenol methylase activity
Cross-references: MetaCyc RXN-9240
Specific form of: a 3-(all-trans-polyprenyl)benzene-1,2-diol + S-adenosyl-L-methionine = a 2-methoxy-6-(all-trans-polyprenyl)phenol + S-adenosyl-L-homocysteine + H(+) (RHEA:31411)
